Caption: (A) Purine nucleoside phosphorylase (PNP) expression in colonic biopsy tissue (for A and B, ANOVA Tukey HSD, n = 15, 8, and 8 time-point-averaged female biopsy transcriptomes for IBS-C, IBS-D, and HC, respectively). For full statistical results split by time point, see (p = < 0.001 for IBS-C and IBS-D versus HC for biopsies from first time point (IBS-D versus HC FDR 0.018), from generalized binomial test).(B) Gene expression of human XDH in colonic biopsy tissue. For full statistical results split by time point, see (p value 0.022 for IBS-C and 0.101 for IBS-D in time point 1 and <0.005 for time point 2 (with IBS-C versus HC FDR <0.05), from generalized binomial test).(C) Simplified human-microbiome purine nucleotides degradation pathway with identified IBS-relevant changes indicated. Black arrows indicate metabolic steps, and yellow and blue up arrows indicate elevated expression or abundance in IBS.(D) Lasso correlation plot between hypoxanthine and PNP (FDR <0.001). Orange and blue points represent IBS-C and IBS-D subjects, respectively.(E) Metagenomic xanthine oxidase module abundance for all groups (also shown in for IBS-C; IBS-C versus HC FDR <0.1, Mann-Whitney U test. n = 22, 29, and 24 averaged gut microbiome profiles for IBS-C, IBS-D, and HC, respectively).Boxplot center represents median and box IQR. Whiskers extend to most extreme data point <1.5 × IQR. Symbols indicate significance (*p = < 0.05, ^p = < 0.1, ^p = < 0.2).See also and .
Paper: Longitudinal Multi-omics Reveals Subset-Specific Mechanisms Underlying Irritable Bowel Syndrome. Ruben A.T. Mars, et al. Cell. ;182(6):1460-1473.e17. PMC8109273, F7
Pathway figure: An Integrated Multi-omics View of IBS Points to Microbiome-Host Interactions in the Purine Salvage Pathway
